Automatic matches of the figure's words to Homo sapiens gene names (unchecked): BID, CASP9, ENDOG, CASP3, APAF1

Caption: A diagram of signaling pathway for genistein-induced apoptosis in Bax and p53-independent manner. Genistein first induced Akt dephosphorylation. p-Akt decrease activated Bid to tBid. Bid cleavage induced the release of AIF and endoG as well as Bak activation. Activated Bak triggered caspase-dependent apoptosis, while AIF and endoG release initiated caspase-independent cell death. Activated caspase-3 mediated two positive feedback loops to enhance apoptosis. On one hand, caspase-3 feedback enhances Bak activation (the blue solid line); on the other hand, caspase-3 probably strengthened the release of AIF and endoG (the blue dotted line)
Paper: Caspase-3 feedback loop enhances Bid-induced AIF/endoG and Bak activation in Bax and p53-independent manner. W Guo, et al. Cell Death Dis. 2015 Oct;6(10):e1919. PMC4632302, F9
Pathway figure: Diagram of signaling pathway for genistein-induced apoptosis in Bax and p53-independent manner
